Rnf180 (ring finger protein 180)
Mus musculus, UbiBrowser, known E3 ligase substrates

E3 family: RING

Substrates (1):
- Zic2 (zinc finger protein of the cerebellum 2): PMID 22199232
